MNXR204526: reaction in the MetaNetX namespace

Reaction: diglyceride (MNXM1560580) + ATP (MNXM3) = phosphatidate(2-) (MNXM1564049) + ADP (MNXM40333)
Not balanced or not checked.

The same reaction in each source database:
- VMH DAGK_hs: ATP + diglyceride => h + ADP + phosphatidate(2-)
- VMH DAGKn_hs: ATP + diglyceride => h + ADP + phosphatidate(2-)
